# Targets of STB3

Organism: Saccharomyces cerevisiae S288C
Source: Saccharomyces Genome Database

Targets (7):
- FUS1 (YCL027W), Fus1p: microarray RNA expression level
- PRM2 (YIL037C), pheromone-regulated protein PRM2: microarray RNA expression level
- HXT9 (YJL219W), hexose transporter HXT9: microarray RNA expression level
- CWP1 (YKL096W), Cwp1p: microarray RNA expression level
- ENT4 (YLL038C), Ent4p: microarray RNA expression level
- JJJ1 (YNL227C), Jjj1p: microarray RNA expression level
- ATG2 (YNL242W), Atg2p: microarray RNA expression level

Regulator gene: YDR169C, Stb3p
